ModelSEED biochemistry: compounds

phosphatidylethanolamine-38:3 (cpd43716): synonyms PE-38:3; PE38:3; MetaCyc Phosphatidylethanolamines-38-3
phosphatidylethanolamine-36:5 (cpd43717): synonyms PE-36:5; PE36:5; MetaCyc Phosphatidylethanolamines-36-5
phosphatidylethanolamine-36:2 (cpd43718): synonyms PE-36:2; PE36:2; MetaCyc Phosphatidylethanolamines-36-2
phosphatidylethanolamine-42:3 (cpd43719): synonyms PE-42:3; PE42:3; MetaCyc Phosphatidylethanolamines-42-3
phosphatidylethanolamine-34:3 (cpd43720): synonyms PE-34:3; PE34:3; MetaCyc Phosphatidylethanolamines-34-3
phosphatidylethanolamine-40:2 (cpd43721): synonyms PE-40:2; PE40:2; MetaCyc Phosphatidylethanolamines-40-2
a phosphatidylethanolamine-32:3 (cpd43722): synonyms a PE-32:3; a PE32:3; MetaCyc PE-32-3
phosphatidylethanolamine-38:4 (cpd43723): synonyms PE-38:4; PE38:4; MetaCyc Phosphatidylethanolamines-38-4
a phosphatidylethanolamine-32:0 (cpd43724): synonyms a PE-32:0; a PE32:0; MetaCyc PE-32-0
phosphatidylethanolamine-36:6 (cpd43725): synonyms PE-36:6; PE36:6; MetaCyc Phosphatidylethanolamines-36-6
phosphatidylethanolamine-36:3 (cpd43726): synonyms PE-36:3; PE36:3; MetaCyc Phosphatidylethanolamines-36-3
phosphatidylethanolamine-42:4 (cpd43727): synonyms PE-42:4; PE42:4; MetaCyc Phosphatidylethanolamines-42-4
phosphatidylethanolamine-34:4 (cpd43728): synonyms PE-34:4; PE34:4; MetaCyc Phosphatidylethanolamines-34-4
phosphatidylethanolamine-40:3 (cpd43729): synonyms PE-40:3; PE40:3; MetaCyc Phosphatidylethanolamines-40-3
phosphatidylethanolamine-34:1 (cpd43730): synonyms PE-34:1; PE34:1; MetaCyc Phosphatidylethanolamines-34-1
phosphatidylethanolamine-38:5 (cpd43731): synonyms PE-38:5; PE38:5; MetaCyc Phosphatidylethanolamines-38-5
a phosphatidylethanolamine-32:1 (cpd43732): synonyms a PE-32:1; a PE32:1; MetaCyc PE-32-1
phosphatidylethanolamine-38:2 (cpd43733): synonyms PE-38:2; PE38:2; MetaCyc Phosphatidylethanolamines-38-2
phosphatidylethanolamine-36:4 (cpd43734): synonyms PE-36:4; PE36:4; MetaCyc Phosphatidylethanolamines-36-4
phosphatidylethanolamine-36:1 (cpd43735): synonyms PE-36:1; PE36:1; MetaCyc Phosphatidylethanolamines-36-1
phosphatidylethanolamine-42:2 (cpd43736): synonyms PE-42:2; PE42:2; MetaCyc Phosphatidylethanolamines-42-2
phosphatidylethanolamine-34:2 (cpd43737): synonyms PE-34:2; PE34:2; MetaCyc Phosphatidylethanolamines-34-2
a 1-palmitoyl-2-acyl-phosphatidylglycerol (cpd43738): formula C23H43O10PR, charge -1; SMILES *C(=O)O[C@H](COC(=O)CCCCCCCCCCCCCCC)COP(=O)([O-])OC[C@@H](O)CO; synonyms 1-hexadecanoyl-2-acyl-phosphatidylglycerol; 1-palmitoyl-2-acyl-sn-glycero-3-phospho-(1'-sn-glycerol); MetaCyc a-1-palmitoyl-2-acyl-phosphatidylglycero; reaction: core oligosaccharide-lipid A (E. coli K-12 core type) (no GlcNAc) + a 1-palmitoyl-2-acyl-phosphatidylglycerol <=> 2-acyl-sn-glycero-3-phospho-(1'-sn-glycerol) + a hepta-acylated core oligosaccharide lipid A (E. coli K-12 type) (rxn60199)
a transition metal cation (cpd43739): synonyms a transition element cation; MetaCyc Transition-Metal-Cations
a polyprenol phosphate (cpd43741): formula C5H8O4PR, charge -2; SMILES *C/C(C)=C/COP(=O)([O-])[O-]; synonyms a polyisoprenyl monophosphate; a polyisoprenyl phosphate; a polyprenyl phosphate; an isoprenoid monophosphate; MetaCyc Polyisoprenyl-Monophosphates
an all-trans-isoprenoid phosphate (cpd43742): synonyms a trans-polyisoprenyln-P; an all-trans-polyisoprenyl phosphate; MetaCyc TRANS-POLYISOPRENYL-P
an alkaline earth metal cation (cpd43743): MetaCyc Alkaline-Earth-Cations
a cis,trans-isoprenoid phosphate (cpd43744): synonyms a cis,trans-polyisoprenyl phosphate; a cis,trans-polyisoprenyln-P; MetaCyc CIS-TRANS-POLYISOPRENYL-P
a lanthanide cation (cpd43745): MetaCyc Lanthanide-Cations
a post transition metal cation (cpd43746): MetaCyc Post-Transition-Metal-Cations
an alkali metal cation (cpd43747): MetaCyc Alkali-Metal-Cations
an acylchloride (cpd43748): formula CClOR, charge 0; SMILES *C(=O)Cl; MetaCyc ACYLCHLORIDE
3-chloro-DL-alanine (cpd43749): formula C3H6ClNO2, charge 0, mass 123.539; SMILES [NH3+]C(CCl)C(=O)[O-]; InChIKey ASBJGPTTYPEMLP-UHFFFAOYSA-N; synonyms beta-chloro-DL-alanine; MetaCyc 3-CHLORO-DL-ALANINE
a lysophosphatidylcholine (cpd43750): synonyms lysoPC; MetaCyc Lysophosphatidylcholines
a metalloid cation (cpd43751): MetaCyc Metalloid-Cations
a lysophosphatidylethanolamine (cpd43752): synonyms lysoPE; MetaCyc Lysophosphatidylethanolamines
a 2-lysophospholipid (cpd43753): formula C4H6O7PR2, charge -1; SMILES *OP(=O)([O-])OC[C@H](O)COC(*)=O; MetaCyc 2-Lyso-phospholipids
a lysophosphatidate (cpd43754): MetaCyc Lysophosphatidates
a divalent inorganic cation (cpd43756): MetaCyc Divalent-Inorganic-Cations
a metal cation (cpd43757): MetaCyc Metal-Ions
a phosphoglycolipid containing an ether-linked hydrocarbon (cpd43758): MetaCyc Ether-linked-phosphoglycolipids
an organic cation (cpd43759): MetaCyc Organic-Cations
a monether phospholipid (cpd43760): MetaCyc Monoether-Phospholipids
a tetraether phospholipid (cpd43761): MetaCyc Tetraether-Phospholipids
a diether phospholipid (cpd43762): formula C3H5O6PR3, charge -1; SMILES *OC[C@@H](COP(=O)([O-])O*)O*; MetaCyc Diether-Phospholipids
a monoether lipid (cpd43763): MetaCyc Monoether-Lipids
a polycation (cpd43764): MetaCyc Polycations
a diether lipid (cpd43765): MetaCyc Diether-Lipids
a tetraether lipid (cpd43766): MetaCyc Tetraether-Lipids
an inorganic anion (cpd43767): MetaCyc Inorganic-Anions
an inorganic cation (cpd43768): MetaCyc Inorganic-Cations
an organic ion (cpd43769): MetaCyc Organic-Ions
an anion (cpd43770): MetaCyc Anions
a cation (cpd43771): MetaCyc Cations
an inorganic ion (cpd43772): MetaCyc Inorganic-Ions
a chloroalkane (cpd43773): MetaCyc Chloroalkanes
a 5-halogenated analog (cpd43774): MetaCyc 5-Halogenated-Analogs
an iodoalkane (cpd43775): MetaCyc Iodoalkanes
PGL-1 (cpd43776): formula C108H198O19R2, charge 0; SMILES *CCCCCCCCCCCCC[C@@H](C)C[C@@H](C)C[C@@H](C)C[C@@H](C)C(=O)O[C@H](CCCCCCCCCCCCCCCCc1ccc(O[C@@H]2O[C@@H](C)[C@H](O)[C@@H](O[C@@H]3O[C@@H](C)[C@H](O[C@@H]4O[C@H](COC)[C@@H](O)[C@H](OC)[C@H]4O)[C@@H](OC)[C@H]3OC)[C@H]2OC)cc1)C[C@@H](CCCC[C@H](C)[C@@H](CC)OC)OC(=O)[C@H](C)C[C@H](C)C[C@H](C)C[C@H](C)CCCCCCCCCCCCC*; synonyms [3,6-di-O-methyl-beta-D-glucopyranosyl-(1->4)-2,3-di-O-methyl-alpha-L-rhamnopyranosyl-(1->3)-3-O-methyl-alpha-L-rhamnopyranosyl] dimycocerosyl phenol-phthiocerol; MetaCyc CPD-18692
a fluoroalkane (cpd43777): MetaCyc Fluoroalkanes
fluvastatin (cpd43778): formula C24H25FNO4, charge -1, mass 411.472; SMILES CC(C)n1c(/C=C/C(O)CC(O)CC(=O)[O-])c(-c2ccc(F)cc2)c2ccccc21; InChIKey FJLGEFLZQAZZCD-VAWYXSNFSA-M; MetaCyc CPD-15877
nannochelin (cpd43779): formula C36H41N4O13R2, charge -1; SMILES *OC(=O)[C@H](CCCCN(O)C(=O)/C=C/c1ccccc1)NC(=O)CC(O)(CC(=O)N[C@@H](CCCCN(O)C(=O)/C=C/c1ccccc1)C(=O)O*)C(=O)[O-]; MetaCyc Nannochelin
a nonfluorescent chlorophyll catabolite (cpd43780): formula C32H32N4O7R3, charge -1; SMILES *CCC1=C(C)C(C=O)=NC1CC1=NC2=C(C(=O)C(C(=O)O*)C2c2[nH]c(CC3NC(=O)C(*)=C3C)c(C)c2CCC(=O)[O-])C1C; synonyms NCCs; MetaCyc NCCS
a phenolphthiotriol A (cpd43781): formula C31H56O4R, charge 0; SMILES CC[C@@H](O)[C@@H](C)CCCC[C@@H](O)C[C@H](O)CCCCCCCCCCCCC*c1ccc(O)cc1; MetaCyc Phenolphthiotriol-A
a phytobilin (cpd43782): MetaCyc Phytobilins
a phenolphthiotriol B (cpd43783): formula C30H54O4R, charge 0; SMILES C[C@@H](O)[C@@H](C)CCCC[C@@H](O)C[C@H](O)CCCCCCCCCCCCC*c1ccc(O)cc1; MetaCyc Phenolphthiotriol-B
a mycobactin (cpd43785): formula C38H56N5O10R, charge 0; SMILES *CCCCCCCCCC/C=C/C(=O)N(O)CCCCC(NC(=O)C1COC(c2ccccc2O)=N1)C(=O)OCCC(=O)NC1CCCCN(O)C1=O; MetaCyc CPD-18345; reaction: a pre-mycobactin <=> a mycobactin (rxn59430)
monogalactosyldiacylglycerol-34:4 (cpd43786): synonyms MGDG-34:4; MGDG34:4; MetaCyc Monogalactosyldiacylglycerols-34-4
monogalactosyldiacylglycerol-34:1 (cpd43787): synonyms MGDG-34:1; MGDG34:1; MetaCyc Monogalactosyldiacylglycerols-34-1
monogalactosyldiacylglycerol-38:4 (cpd43788): synonyms MGDG-38:4; MGDG38:4; MetaCyc Monogalactosyldiacylglycerols-38-4
monogalactosyldiacylglycerol-36:5 (cpd43789): synonyms MGDG-36:5; MGDG36:5; MetaCyc Monogalactosyldiacylglycerols-36-5
monogalactosyldiacylglycerol-36:2 (cpd43790): synonyms MGDG-36:2; MGDG36:2; MetaCyc Monogalactosyldiacylglycerols-36-2
monogalactosyldiacylglycerol-34:5 (cpd43791): synonyms MGDG-34:5; MGDG34:5; MetaCyc Monogalactosyldiacylglycerols-34-5
monogalactosyldiacylglycerol-34:2 (cpd43792): synonyms MGDG-34:2; MGDG34:2; MetaCyc Monogalactosyldiacylglycerols-34-2
monogalactosyldiacylglycerol-38:5 (cpd43793): synonyms MGDG-38:5; MGDG38:5; MetaCyc Monogalactosyldiacylglycerols-38-5
monogalactosyldiacylglycerol-36:6 (cpd43794): synonyms MGDG-36:6; MGDG36:6; MetaCyc Monogalactosyldiacylglycerols-36-6
monogalactosyldiacylglycerol-36:3 (cpd43795): synonyms MGDG-36:3; MGDG36:3; MetaCyc Monogalactosyldiacylglycerols-36-3
monogalactosyldiacylglycerol-34:6 (cpd43796): synonyms MGDG-34:6; MGDG34:6; MetaCyc Monogalactosyldiacylglycerols-34-6
monogalactosyldiacylglycerol-34:3 (cpd43797): synonyms MGDG-34:3; MGDG34:3; MetaCyc Monogalactosyldiacylglycerols-34-3
monogalactosyldiacylglycerol-38:6 (cpd43798): synonyms MGDG-38:6; MGDG38:6; MetaCyc Monogalactosyldiacylglycerols-38-6
monogalactosyldiacylglycerol-38:3 (cpd43799): synonyms MGDG-38:3; MGDG38:3; MetaCyc Monogalactosyldiacylglycerols-38-3
monogalactosyldiacylglycerol-36:4 (cpd43800): synonyms MGDG-36:4; MGDG36:4; MetaCyc Monogalactosyldiacylglycerols-36-4
monogalactosyldiacylglycerol-36:1 (cpd43801): synonyms MGDG-36:1; MGDG36:1; MetaCyc Monogalactosyldiacylglycerols-36-1
a galactosylceramide (cpd43802): formula C10H17NO8R2, charge 0; SMILES *C(=O)N[C@@H](CO[C@@H]1O[C@H](CO)[C@H](O)[C@H](O)[C@H]1O)[C@@H](*)O; synonyms a  galactosyl cerebroside; a galactocerebroside; MetaCyc D-galactosylceramide
a digalactosyldiacylglycerol (cpd43803): formula C17H26O15R2, charge 0; SMILES *C(=O)OC[C@H](CO[C@@H]1O[C@H](COC2O[C@H](CO)[C@H](O)[C@H](O)[C@H]2O)[C@H](O)[C@H](O)[C@H]1O)OC(*)=O; MetaCyc DGDG
a glucolipid (cpd43804): MetaCyc Glucolipids
a galactolipid (cpd43805): MetaCyc Galactolipids
O-pamitoylcarnitine (cpd43806): formula C23H45NO4, charge 0, mass 399.613; SMILES CCCCCCCCCCCCCCCC(=O)OC(CC(=O)[O-])C[N+](C)(C)C; InChIKey XOMRRQXKHMYMOC-UHFFFAOYSA-N; synonyms pamitoyl DL-carnitine; pamitoyl carnitine; MetaCyc Palmitoyl-DL-carnitine
a polybrominated diphenyl ether (cpd43807): MetaCyc PBDEs
heme i (cpd43808): formula C49H56FeN4O6, charge 0, mass 852.852; SMILES C=CC1=C(C)C2=[N+]3C1=Cc1c(C)c(CCC(=O)[O-])c4[n]1[Fe]31[n]3c(c(C)c(C(O)CC/C=C(\C)CC/C=C(\C)CCC=C(C)C)c3=C2)=CC2=[N+]1C(=C4)C(CCC(=O)[O-])=C2CO; InChIKey TUTIHKXOZORAEG-ONCSLILDSA-L; synonyms haem i; MetaCyc Heme_I
heme a (cpd43809): formula C49H54FeN4O6, charge 0, mass 850.836; SMILES C=CC1=C(C)C2=[N+]3C1=Cc1c(C)c(CCC(=O)[O-])c4[n]1[Fe]31[n]3c(c(C)c([C@@H](O)CC/C=C(\C)CC/C=C(\C)CCC=C(C)C)c3=C2)=CC2=[N+]1C(=C4)C(CCC(=O)[O-])=C2C=O; InChIKey SVJPLUSZMZQHPH-YQNQVSDJSA-M; MetaCyc HEME_A
a bromoalkane (cpd43810): MetaCyc Bromoalkanes
a haloalkane (cpd43811): MetaCyc Haloalkanes
an organoiodine compound (cpd43812): formula FR, charge 0; SMILES *F; MetaCyc Organoiodine-Compounds
phosphatidate-34:6 (cpd43813): synonyms PA-34:6; PA34:6; phosphatidic acid-34:6; MetaCyc Phosphatidates-34-6
an organofluorine compound (cpd43814): formula FR, charge 0; SMILES *F; MetaCyc Fluorides
phosphatidate-34:2 (cpd43815): synonyms PA-34:2; PA34:2; phosphatidic acid-34:2; MetaCyc Phosphatidates-34-2
phosphatidate-36:5 (cpd43816): synonyms PA-36:5; PA36:5; phosphatidic acid-36:5; MetaCyc Phosphatidates-36-5
a heme (cpd43817): MetaCyc Hemes
phosphatidate-36:2 (cpd43818): synonyms PA-36:2; PA36:2; phosphatidic acid-36:2; MetaCyc Phosphatidates-36-2
phosphatidate-34:3 (cpd43819): synonyms PA-34:3; PA34:3; phosphatidic acid-34:3; MetaCyc Phosphatidates-34-3
phosphatidate-36:6 (cpd43821): synonyms PA-36:6; PA36:6; phosphatidic acid-36:6; MetaCyc Phosphatidates-36-6
phosphatidate-36:3 (cpd43824): synonyms PA-36:3; PA36:3; phosphatidic acid-36:3; MetaCyc Phosphatidates-36-3